Inward rectifier potassium channel (IK1)

Organism: Homo sapiens

Subunits:
Inward rectifier potassium channel 2 (KCNJ2, UniProt P63252). Probably participates in establishing action potential waveform and excitability of neuronal and muscle tissues. Inward rectifier potassium channels are characterized by a greater tendency to allow potassium to flow into the cell rather than out of it. Their voltage dependence is regulated by the concentration of extracellular potassium; as external potassium is raised, the voltage range of the channel opening shifts to more positive voltages. The inward rectification is mainly due to the blockage of outward current by internal magnesium. Can be blocked by extracellular barium or cesium
Inward rectifier potassium channel 4 (KCNJ4, UniProt P48050). This receptor is controlled by G proteins. Inward rectifier potassium channels are characterized by a greater tendency to allow potassium to flow into the cell rather than out of it. Their voltage dependence is regulated by the concentration of extracellular potassium; as external potassium is raised, the voltage range of the channel opening shifts to more positive voltages. The inward rectification is mainly due to the blockage of outward current by internal magnesium. Can be blocked by extracellular barium and cesium

Transport:
Potassium: Cardiomyocyte, Cytosol => Extracellular Space; transporter in Cardiomyocyte, Cell Membrane